Pathway figure: Context-dependent function of HIPK2 in Wnt signaling
Paper: Wnt signaling through T-cell factor phosphorylation. Sergei Y Sokol. Cell Res. 2011 Jul;21(7):1002-1012. PMC3193496, F4
Possible Homo sapiens genes, matched automatically to the figure's text: HIPK2, TCF3, LEF1

Caption: Context-dependent function of HIPK2 in Wnt signaling. A positive or negative role of HIPK2 in Wnt signaling depends on the availability and type of TCF proteins that are present in the responding cell. HIPK2 would inhibit the pathway upon phosphorylation of an activator type TCF, such as LEF1, but would activate it upon phosphorylation of a repressor, such as TCF3.
